MNXR130250: alcohol dehydrogenase

Reaction: butan-2-one (MNXM146122) + H(+) (MNXM1) + NADPH (MNXM738702) = (2R)-butan-2-ol (MNXM30835) + NADP(+) (MNXM5)
Mass and charge balanced.
Compounds:
- butan-2-one (MNXM146122; chebi:28398), C4H8O, charge 0, SMILES CCC(C)=O
- H(+) (MNXM1; mnx:PROTON), H, charge 1, SMILES [H+]
- NADPH (MNXM738702; chebi:57783), C21H26N7O17P3, charge -4, SMILES NC(=O)C1=CN([C@@H]2O[C@H](COP(=O)([O-])OP(=O)([O-])OC[C@H]3O[C@@H](N4C=NC5=C4N=CN=C5N)[C@H](OP(=O)([O-])[O-])[C@@H]3O)[C@@H](O)[C@H]2O)C=CC1
- (2R)-butan-2-ol (MNXM30835; chebi:35686), C4H10O, charge 0, SMILES CC[C@@H](C)O
- NADP(+) (MNXM5; chebi:58349), C21H25N7O17P3, charge -3, SMILES NC(=O)C1=CC=C[N+]([C@@H]2O[C@H](COP(=O)([O-])OP(=O)([O-])OC[C@H]3O[C@@H](N4C=NC5=C4N=CN=C5N)[C@H](OP(=O)([O-])[O-])[C@@H]3O)[C@@H](O)[C@H]2O)=C1
EC numbers: 1.1.1.1 (alcohol dehydrogenase); 1.1.1.2 (alcohol dehydrogenase (NADP(+)))

The same reaction in each source database:
- SABIO-RK 11097: NADP+ + (R)-2-Butanol = H+ + NADPH + 2-Butanone
